Nerinetide
KEGG drug group DG03092

Members
* D11729  Nerinetide (USAN/INN)
* D11730  Nerinetide acetate (USAN)
* D11731  Nerinetide hydrochloride (USAN)
